Pathway figure: Comparative Metabolomics Reveals Fungal Conversion of Co-Existing Bacterial Metabolites within a Synthetic Aspergillus-Streptomyces Community
Paper: Comparative Metabolomics Reveals Fungal Conversion of Co-Existing Bacterial Metabolites within a Synthetic Aspergillus-Streptomyces Community. Yutong Shi, et al. Mar Drugs. 2021 Sep;19(9):526. PMC8472691, F6

Caption: Proposed biosynthetic pathway of notoamides in the fungal–bacterial chemical communication (A). Isotopic labeling experiment (B) was performed by feeding stable 15N-labeled L-proline and L-tryptophan.
